Ift140 (MGI:MGI:2146906)
Organism: Mus musculus
Type: Gene Ontology causal activity model

Annotated activities:
- Ift140 acts causally upstream of or within regulation of smoothened signaling pathway [mutant phenotype: PMID 24009529]
- Ift140 acts causally upstream of or within embryonic camera-type eye development (occurs in embryo) [mutant phenotype: PMID 23469164]
- Ift140 acts causally upstream of or within embryonic digit morphogenesis (occurs in embryo) [mutant phenotype: PMID 23469164]
- Ift140 acts causally upstream of or within cilium assembly (occurs in collecting duct) [mutant phenotype: PMID 22282595]
- Ift140 acts causally upstream of or within non-motile cilium assembly (occurs in limb) [mutant phenotype: PMID 24009529]
- Ift140 acts causally upstream of or within limb morphogenesis [mutant phenotype: PMID 24009529]
- Ift140 acts causally upstream of or within intraciliary retrograde transport [curator inference: PMID 20889716]
- Ift140 acts causally upstream of or within neural tube patterning (occurs in neural tube) [mutant phenotype: PMID 24009529]
- Ift140 acts causally upstream of or within determination of left/right symmetry [mutant phenotype: PMID 25807483]
- Ift140 acts causally upstream of or within heart development [mutant phenotype: PMID 25807483]
- Ift140 acts causally upstream of or within intraciliary retrograde transport (occurs in limb) [mutant phenotype: PMID 24009529]
- Ift140 acts causally upstream of or within photoreceptor cell outer segment organization (occurs in retinal cone cell) [mutant phenotype: PMID 24619649]
- Ift140 acts causally upstream of or within intraciliary transport (occurs in retinal cone cell; primary input Rho) [mutant phenotype: PMID 24619649]
- Ift140 acts causally upstream of or within embryonic brain development (occurs in embryo) [mutant phenotype: PMID 23469164]
- Ift140 acts causally upstream of or within embryonic cranial skeleton morphogenesis (occurs in embryo) [mutant phenotype: PMID 23469164]
- Ift140 has no recorded molecular function [no data found: GO_REF:0000015]
- Ift140 acts causally upstream of or within protein localization to cilium [sequence orthology: GO_REF:0000008]
Other statements:
- Ift140 (located in axoneme (part of photoreceptor cell; part of photoreceptor layer)) [direct assay: PMID 20368623]
- Ift140 (located in centriole) [direct assay: PMID 29487109]
- Ift140 (located in ciliary basal body (part of fibroblast)) [direct assay: PMID 23955340]
- Ift140 (located in ciliary basal body (part of retinal cone cell)) [direct assay: PMID 24619649]
- Ift140 (located in ciliary basal body (part of retinal rod cell)) [direct assay: PMID 24619649]
- Ift140 (located in cilium (part of collecting duct)) [direct assay: PMID 20368623]
- Ift140 (located in cilium) [direct assay: PMID 29487109]
- Ift140 (located in non-motile cilium (part of epithelial cell; part of limb)) [direct assay: PMID 24009529]
- Ift140 (located in photoreceptor connecting cilium (part of photoreceptor cell; part of photoreceptor layer)) [direct assay: PMID 20368623]
- Ift140 (located in photoreceptor connecting cilium (part of retinal cone cell)) [direct assay: PMID 24619649]
- Ift140 (located in photoreceptor outer segment (part of retinal cone cell)) [direct assay: PMID 24619649]
- Ift140 (part of intraciliary transport particle A (part of fibroblast)) [direct assay: PMID 20889716]